Hydroxyapatites
organism not stated, Comparative Toxicogenomics Database, MeSH D006882

Hydroxyapatites results in increased expression of mRNA:
- LY6A, TMEM37 (PMID 17450577)

Hydroxyapatites results in decreased expression of mRNA:
- IFITM5 (PMID 17450577)
